Controlling Platinum, Ruthenium and Osmium Reactivity for Anticancer Drug Design
Controlling Platinum, Ruthenium and Osmium Reactivity for Anticancer Drug Design. Pieter C. A. Bruijnincx, et al. Adv Inorg Chem. ;61:1-62. PMC3024542, F2

Ligand substitution as a prodrug strategy for metallochemotherapeutics; a) general scheme of prodrug activation by ligand substitution; hydrolysis of a metal-halide bond is a typical activation pathway of metal-based anticancer drugs, as exemplified by the activation of cisplatin (b) and a ruthenium-arene complex (c).
